Organism: Homo sapiens

Complexes listed under this subunit:
1. MYH7, [this subunit] [PDB; PDB:8zi9]
2. [this subunit] x5 [PDB; PDB:9b3r, PDB:9b3q, PDB:9bph, PDB:8zj1]

Subunit: ACTC1